Pathway figure: Proposed model for the loss of mechanosensitivity in osteoblasts due to ASFF
Paper: P2Y2 receptors regulate osteoblast mechanosensitivity during fluid flow. Joseph Gardinier, et al. Am J Physiol Cell Physiol. 2014 Jun 1;306(11):C1058-C1067. PMC4042092, Fig. 6
Text mining of the figure suggests these Homo sapiens genes: DSTN, RHOA, CFL2, ACTB, ROCK1, CFL1, ACTG1, LIMK2, ROCK2, ACTA2, ACTG2, ACTC1, ACTA1

Caption: Proposed model for the loss of mechanosensitivity in osteoblasts due to ASFF. The application of FSS triggers the opening up of mechano- and voltage-sensitive calcium channels. The influx of Ca2+ through these channels leads to vesicular release of the autocrine-paracrine signaling molecule ATP. Once in the extracellular space, ATP activates both the P2Y2 and the P2X receptors. In this study we demonstrate that RhoA GTPase is activated by P2Y2R, which initiates a cascade of events via the ROCK/LIMK-2/cofilin pathway to culminate in actin filament reorganization to form stress fibers. This increases the cell stiffness and prevents the activation of calcium channels to the second bout of FSS.
